Selenocysteinyl-tRNA(Sec) biosynthesis in Salmonella typhimurium (strain LT2 / SGSC1412 / ATCC 700720)

Class: Aminoacyl-tRNA biosynthesis

Sub-pathway: L-seryl-tRNA(Sec) from L-serine and tRNA(Sec)
Step 1 of 1: Serine--tRNA ligase, gene serS (STM0963), UniProt P67563, EC 6.1.1.11
  tRNA(Ser) + L-serine + ATP = L-seryl-tRNA(Ser) + AMP + diphosphate + H(+) [RHEA:12292]
  tRNA(Sec) + L-serine + ATP = L-seryl-tRNA(Sec) + AMP + diphosphate + H(+) [RHEA:42580]
  Location: Cytoplasm
  Function: Catalyzes the attachment of serine to tRNA(Ser). Is also able to aminoacylate tRNA(Sec) with serine, to form the misacylated tRNA L-seryl-tRNA(Sec), which will be further converted into selenocysteinyl-tRNA(Sec).
  Evidence for the pathway: by sequence model

Sub-pathway: selenocysteinyl-tRNA(Sec) from L-seryl-tRNA(Sec) (bacterial route)
Step 1 of 1: L-seryl-tRNA(Sec) selenium transferase, gene selA (STM3683), UniProt Q8ZL69, EC 2.9.1.1
  L-seryl-tRNA(Sec) + selenophosphate + H(+) = L-selenocysteinyl-tRNA(Sec) + phosphate [RHEA:22728]
  Cofactors: pyridoxal 5'-phosphate
  Location: Cytoplasm
  Function: Converts seryl-tRNA(Sec) to selenocysteinyl-tRNA(Sec) required for selenoprotein biosynthesis.
  Evidence for the pathway: by sequence model
